H2AC7: pathway-derived functional interactions
Reactome functional interaction network. Organism: Homo sapiens.

- H2AC7 is acted on by [expression control] SIN3A, SMARCA4.